Pathway figure: Diagram outlining the biosynthetic pathway of UDP-Araf and its transport across the Golgi membrane of plants
Paper: PMC5402404
